Curated chemical-gene interactions, Comparative Toxicogenomics Database
Organism: Rattus norvegicus

The compound results in decreased activity of protein:
- Cs (PMID 23602810)

Interactions in context:
- [bafilomycin A1 co-treated with EGF protein] results in decreased abundance of the compound (PMID 22689575)
- Cycloheximide inhibits the reaction [[bafilomycin A1 co-treated with EGF protein] results in decreased abundance of the compound] (PMID 22689575)

Effects on cell and tissue processes:
- [colistinmethanesulfonic acid affects amino acid biosynthetic process] which results in decreased abundance of the compound, in Kidney (PMID 35189178)
- [colistinmethanesulfonic acid affects amino acid biosynthetic process] which results in decreased abundance of the compound, in Liver (PMID 35189178)
- [Amiodarone affects amino acid metabolic process] which results in decreased abundance of the compound, in Liver (PMID 32084307)
- [Amiodarone affects amino acid metabolic process] which results in decreased abundance of the compound, in Serum (PMID 32084307)
- [Benzo(a)pyrene affects amino acid metabolic process] which results in increased abundance of the compound, in Lung (PMID 36736873)
- [Carticaine affects amino acid metabolic process] which results in increased abundance of the compound, in Schwann Cells, Cell Line, Transformed (PMID 39580065)
- [Cisplatin affects amino acid metabolic process] which results in decreased abundance of the compound, in Serum (PMID 39182635)
- [daidzein affects amino acid metabolic process] which results in decreased abundance of the compound, in Plasma (PMID 39954026)
- [Genistein affects amino acid metabolic process] which results in decreased abundance of the compound, in Plasma (PMID 39954026)
- [Indomethacin affects amino acid metabolic process] which results in decreased abundance of the compound, in Liver (PMID 36868495)
- [Indomethacin affects amino acid metabolic process] which results in decreased abundance of the compound, in Urine (PMID 36868495)
- [Indomethacin affects amino acid metabolic process] which results in decreased abundance of the compound, in Serum (PMID 36868495)
- [Lidocaine affects amino acid metabolic process] which results in decreased abundance of the compound, in Schwann Cells, Cell Line, Transformed (PMID 39580065)
- [[Polychlorinated Biphenyls results in increased abundance of [Polychlorinated Biphenyls co-treated with Chlorodiphenyl (54% Chlorine)]] which affects amino acid metabolic process] which results in increased abundance of the compound, in Plasma (PMID 34994547)
- [Saccharin affects amino acid metabolic process] which results in decreased abundance of the compound, in Feces (PMID 35588986)
- [Selenium deficiency affects amino acid metabolic process] which results in decreased abundance of the compound, in Heart (PMID 38796086)
- [triptolide affects amino acid metabolic process] which results in increased abundance of the compound, in Serum (PMID 33832337)
- the compound results in increased malate dehydrogenase activity, in Brain (PMID 23602810)
- [methylmercuric chloride affects neurotransmitter metabolic process] which results in decreased abundance of the compound, in Feces (PMID 31918252)
- [Caffeine affects regulation of metabolic process] which results in decreased abundance of the compound, in Serum (PMID 31568846)
- [Cisplatin affects regulation of metabolic process] which results in decreased abundance of the compound, in Kidney (PMID 31926187)
- [Cisplatin affects regulation of metabolic process] which results in increased abundance of the compound, in Urine (PMID 31926187)
- [Copper Sulfate affects regulation of metabolic process] which results in decreased abundance of the compound, in Feces (PMID 32027963)
- the compound results in increased succinate dehydrogenase activity, in Brain (PMID 23602810)

Compound: Tyrosine (MeSH D014443)
